A KEGG ortholog group

## Functional classification
- KEGG Orthology (KO) > Brite Hierarchies > Protein families: signaling and cellular processes > Domain-containing proteins not elsewhere classified
- Domain-containing proteins not elsewhere classified > Von Willebrand domain-containing proteins > VWC domain-containing proteins

Name of this ortholog: kielin/chordin-like protein
KEGG ortholog K24522
Symbol: KCP

## Genes in model organisms
- Homo sapiens (human): KCP
- Mus musculus (house mouse): Kcp
- Rattus norvegicus (rat): Kcp
- Danio rerio (zebrafish): kcp

## References
- Lin J et al. Kielin/chordin-like protein, a novel enhancer of BMP signaling, attenuates renal fibrotic disease. Nat Med 11:387-93 (2005) PMID:15793581
